Disease: Hyperbilirubinemia
KEGG disease H00208
Category: Inherited metabolic disorder

Gilbert disease and Crigler-Najjar syndromes result in unconjugated hyperbilirubinemia caused by deficiency of bilirubin-UDP-glucuronosyltransferase which is involved in the detoxification of bilirubin by conjugation with glucuronic acid. Gilbert disease is a benign familial disorder characterized by low-grade chronic hyperbilirubinemia, while Crigler-Najjar syndromes are more severe by kernicterus and jaundice. Dubin-Johnson syndrome (DJS) is caused by mutations in ABCC2, a canalicular bilirubin glucuronide and xenobiotic export pump. Rotor syndrome (RS) is caused by mutations in the SLCO1B1 and SLCO1B3 genes that encode organic anion transporters. In both DJS and RS, mild jaundice begins shortly after birth or in childhood. There are no signs of hemolysis, and routine hematologic and clinical-biochemistry test results are normal, aside from the primarily conjugated hyperbilirubinemia. The hepatocyte pigment deposits are typical of DJS. Total urinary excretion of coproporphyrins is greatly increased in RS.

Genes
  (CN1, CN2) UGT1A1 (UDP glucuronosyltransferase family 1 member A1)
  (DJS) ABCC2 (ATP binding cassette subfamily C member 2)
  (RS) SLCO1B1 (solute carrier organic anion transporter family member 1B1)
  (RS) SLCO1B3 (solute carrier organic anion transporter family member 1B3)

Pathways
  Bile secretion (hsa04976)
  Porphyrin metabolism (hsa00860)
  ABC transporters (hsa02010)

Subgroups
  Crigler-Najjar syndrome (CN)
  Familial neonatal hyperbilirubinemia
  Gilbert Syndrome
  Dubin-Johnson syndrome (DJS)
  Rotor syndrome (RS)

Classification
  Human diseases in ICD-11 classification > 05 Endocrine, nutritional or metabolic diseases > Metabolic disorders > Inborn errors of metabolism > 5C58  Inborn errors of porphyrin or heme metabolism

Cross-references
  ICD-11: 5C58.0
  MeSH: D006932

References
  Bosma PJ. Inherited disorders of bilirubin metabolism. J Hepatol 38:107-17 (2003) doi:10.1016/S0168-8278(02)00359-8
  Costa E. Hematologically important mutations: bilirubin UDP-glucuronosyltransferase gene mutations in Gilbert and Crigler-Najjar syndromes. Blood Cells Mol Dis 36:77-80 (2006) PMID:16386929 [UGT1A1]
  Keitel V et al. A common Dubin-Johnson syndrome mutation impairs protein maturation and transport activity of MRP2 (ABCC2). Am J Physiol Gastrointest Liver Physiol 284:G165-74 (2003) PMID:12388192 [ABCC2]
  van de Steeg E et al. Complete OATP1B1 and OATP1B3 deficiency causes human Rotor syndrome by interrupting conjugated bilirubin reuptake into the liver. J Clin Invest 122:519-28 (2012) PMID:22232210 [SLCO1B1, SLCO1B3]
